STK38L (Homo sapiens): relations recorded in Comparative Toxicogenomics Database
Gene-to-gene relations here were derived automatically, often by joining two papers through a shared chemical. They need not mean that one gene acts on the other.

STK38L has its expression controlled by TGFB1 [PMID 30165855].
STK38L has its state changed by AQP7 [PMID 11972053, 32406909]; AQP9 [PMID 11972053, 19341753, 32406909]; AS3MT [PMID 28537708, 32406909]; CTSL [PMID 23968587, 32406909]; GSTO1 [PMID 16930657, 32406909]; PNP [PMID 12928150, 19248796, 32406909]; SLCO1B1 [PMID 16479312, 32406909].
STK38L is affected by (-)-epigallocatechin 3-gallate [PMID 22079256]; 17beta-estradiol [PMID 30165855]; 2,2',4,4'-Tetrabromodiphenyl ether [PMID 32653021]; Arsenic [PMID 25304211]; Arsenic Trioxide [PMID 20458559]; Dasatinib [PMID 20579391]; Enterolactone [PMID 19167446]; N(alpha)-methyl-L-tryptophan [PMID 31054353]; Resveratrol [PMID 19167446]; S-(1,2-dichlorovinyl)-L-cysteine [PMID 35811015]; Selenium [PMID 19244175]; Vitamin E [PMID 19244175]; all-trans-retinoic acid [PMID 33167477]; arsenite(3-) [PMID 32406909]; benzo[a]pyrene [PMID 22228805, 22316170, 26238291, 27901495]; benzo[a]pyrene diol epoxide I [PMID 26238291]; cisplatin [PMID 27392435, 27594783]; cobalt dichloride [PMID 19376846]; copper(II) sulfate [PMID 19549813]; coumestrol [PMID 19167446]; dicrotophos [PMID 28302478]; formaldehyde [PMID 23649840]; lead(0) [PMID 31636367]; lipopolysaccharide [PMID 35811015]; methylmercury chloride [PMID 23179753, 27188386].
STK38L is affected by myricetin [PMID 29698783]; nickel atom [PMID 23195993]; nickel sulfate [PMID 22714537]; potassium chromate [PMID 22079256]; sodium arsenite [PMID 34032870]; sunitinib [PMID 31533062]; trichostatin A [PMID 28542535]; urethane [PMID 28818685]; valproic acid [PMID 25979313, 29154799].
STK38L is in a complex with G3BP1.